MNXR150159: L-tryptophan,[reduced NADPH---hemoprotein reductase]:oxygen oxidoreductase (N-hydroxylating)

Reaction: (E)-(indol-3-yl)acetaldehyde oxime + CO2 + 2 [Oxidized NADPH---hemoprotein reductase] + 3 H2O = 2 [Reduced NADPH---hemoprotein reductase] + 2 O2 + L-tryptophan
Not balanced or not checked.
Compounds:
- (E)-(indol-3-yl)acetaldehyde oxime (MNXM1364301; chebi:17545), C10H10N2O, charge 0, SMILES O/N=C/CC1=CNC2=C1C=CC=C2
- CO2 (MNXM13; chebi:16526), CO2, charge 0, SMILES O=C=O
- [Oxidized NADPH---hemoprotein reductase] (MNXM729103; keggC:C03161)
- H2O (WATER; mnx:WATER), H2O, charge 0, SMILES [H]O[H]
- [Reduced NADPH---hemoprotein reductase] (MNXM728239; keggC:C03024)
- O2 (MNXM735438; chebi:15379), O2, charge 0, SMILES O=O
- L-tryptophan (MNXM741553; chebi:57912), C11H12N2O2, charge 0, SMILES [NH3+][C@@H](CC1=CNC2=C1C=CC=C2)C(=O)[O-]
EC numbers: 1.14.14.156 (tryptophan N-monooxygenase)

The same reaction in each source database:
- KEGG R08160 (L-tryptophan,[reduced NADPH---hemoprotein reductase]:oxygen oxidoreductase (N-hydroxylating)): L-Tryptophan + 2 [Reduced NADPH---hemoprotein reductase] + 2 Oxygen <=> Indole-3-acetaldehyde oxime + 2 [Oxidized NADPH---hemoprotein reductase] + CO2 + 3 H2O
